References for The Chlamydial Porin (CP) Family (TC 1.B.2)

Atanu, F.O., E. Oviedo-Orta, and K.A. Watson. (2013). A Novel Transport Mechanism for MOMP in Chlamydophila pneumoniae and Its Putative Role in Immune-Therapy. PLoS One 8: e61139.
Findlay, H.E., H. McClafferty, and R.H. Ashley. (2005). Surface expression, single-channel analysis and membrane topology of recombinant Chlamydia trachomatis Major Outer Membrane Protein. BMC Microbiol 5: 5.
Jeanteur, D., J.H. Lakey, and F. Pattus. (1991). The bacterial porin superfamily: sequence alignment and structure prediction. Mol. Microbiol. 5: 2153-2164.
Jeanteur, D., J.H. Lakey, and F. Pattus. (1994). The porin superfamily: diversity and common features. In: Bacterial Cell Wall. Edited by Ghuysen, J.M., Hakenbeck, R. Elsevier, Amsterdam, pp. 363-380.
Kubo, A. and R.S. Stephens. (2000). Characterization and functional analysis of PorB, a Chlamydia porin and neutralizing target. Mol. Microbiol. 38: 772-780.
Kubo, A. and R.S. Stephens. (2001). Substrate-specific diffusion of select dicarboxylates through Chlamydia trachomatis PorB. Microbiology 147: 3135-3140.
Li, M., J. Yang, L. Zhou, J. Zhang, Y. Li, J. Chen, H. Dong, L. Zhang, and S. Zhu. (2024). Efficacy of a Novel Affitoxin Targeting Major Outer Membrane Protein Against Chlamydia trachomatis In Vitro and In Vivo. J Infect Dis 230: 1476-1487.
Longbottom, D., M. Livingstone, K.D. Aitchison, L. Imrie, E. Manson, N. Wheelhouse, and N.F. Inglis. (2019). Proteomic characterisation of the Chlamydia abortus outer membrane complex (COMC) using combined rapid monolithic column liquid chromatography and fast MS/MS scanning. PLoS One 14: e0224070.
Nikaido, H. (1992). Porins and specific channels of bacterial outer membranes. Mol. Microbiol. 6: 435-442.
O'Neill, C.E., H.M. Seth-Smith, B. Van Der Pol, S.R. Harris, N.R. Thomson, L.T. Cutcliffe, and I.N. Clarke. (2013). Chlamydia trachomatis clinical isolates identified as tetracycline resistant do not exhibit resistance in vitro: whole-genome sequencing reveals a mutation in porB but no evidence for tetracycline resistance genes. Microbiology 159: 748-756.
Phillips, S., B.L. Quigley, and P. Timms. (2019). Seventy Years of Vaccine Research - Limitations of the Past and Directions for the Future. Front Microbiol 10: 70.
Pickett, M.A., M.E. Ward, and I.N. Clarke. (1988b). High-level expression and epitope localization of the major outer membrane protein of Chlamydia trachomatis serovar L1. Mol. Microbiol. 2: 681-685.
Pickett, M.A., S.J. Everson, and I.N. Clarke. (1988a). Chlamydia psittaci ewe abortion agent: complete nucleotide sequence of the major outer membrane protein gene. FEMS Microbiol. Lett. 55: 229-234.
Rodríguez-Marañón, M.J., R.M. Bush, E.M. Peterson, T. Schirmer, and L.M. de la Maza. (2002). Prediction of the membrane-spanning β-strands of the major outer membrane protein of Chlamydia. Protein. Sci. 11: 1854-1861.
Sadhasivam, A., H. Nagarajan, and V. Umashankar. (2019). Structure-based drug target prioritisation and rational drug design for targeting eye infections. J Biomol Struct Dyn 1-13. [Epub: Ahead of Print]
Schulz, G.E. (1996). Porins: general to specific, native to engineered passive pores. Curr. Opin. Struc. Biol. 6: 485-490.
Sun, G., S. Pal, A.K. Sarcon, S. Kim, E. Sugawara, H. Nikaido, M.J. Cocco, E.M. Peterson, and L.M. de la Maza. (2007). Structural and Functional Analyses of the Major Outer Membrane Protein of Chlamydia trachomatis. J. Bacteriol. 189:6222-6235.